SynGO synapse annotation of Grip1
GO-CAM causal activity model. Organism: Rattus norvegicus.
Rationale: Immunostaining with an antibody specific for GRIP1 demonstrates a punctate pattern co-localizing with AMPARs at postsynaptic sites indicating that GRIP1 is enriched at postsynaptic specializations.. Experimental description: from the main text: " To examine the subcellular distribution of GRIP in neurons, primary cultures of rat hippocampal neurons were stained with the anti-GRIP fusion protein antibody [...]

Annotated activities:
1. activity of Grip1 [PMID 9069286]
   occurs in: postsynapse [PMID 9069286]

Gene products: Grip1